NKIRAS1 (NFKB inhibitor interacting Ras-like 1)
Signalling relations curated in SPIKE. Organism: Homo sapiens.

- Downstream: NKIRAS1 activates (+) NFKBIA by physical interaction [Dieguez-Gonzalez 2009, PMID 18434448]
- Interacts with: NFKBIB [PMID 10657303]; NFKBIA [PMID 10657303]